MNXR170380: reaction in the MetaNetX namespace

Reaction: H(+) + sulcatone + O2 + NADPH = NADP(+) + 4-methylpent-3-en-1-yl acetate + H2O
Mass and charge balanced.
Compounds:
- H(+) (MNXM1; mnx:PROTON), H, charge 1, SMILES [H+]
- sulcatone (MNXM2867; chebi:16310), C8H14O, charge 0, SMILES CC(=O)CCC=C(C)C
- O2 (MNXM735438; chebi:15379), O2, charge 0, SMILES O=O
- NADPH (MNXM738702; chebi:57783), C21H26N7O17P3, charge -4, SMILES NC(=O)C1=CN([C@@H]2O[C@H](COP(=O)([O-])OP(=O)([O-])OC[C@H]3O[C@@H](N4C=NC5=C4N=CN=C5N)[C@H](OP(=O)([O-])[O-])[C@@H]3O)[C@@H](O)[C@H]2O)C=CC1
- NADP(+) (MNXM5; chebi:58349), C21H25N7O17P3, charge -3, SMILES NC(=O)C1=CC=C[N+]([C@@H]2O[C@H](COP(=O)([O-])OP(=O)([O-])OC[C@H]3O[C@@H](N4C=NC5=C4N=CN=C5N)[C@H](OP(=O)([O-])[O-])[C@@H]3O)[C@@H](O)[C@H]2O)=C1
- 4-methylpent-3-en-1-yl acetate (MNXM745499; chebi:138373), C8H14O2, charge 0, SMILES CC(=O)OCCC=C(C)C
- H2O (WATER; mnx:WATER), H2O, charge 0, SMILES [H]O[H]

The same reaction in each source database:
- Rhea 54864: sulcatone + NADPH + O2 + H(+) = 4-methylpent-3-en-1-yl acetate + NADP(+) + H2O
